iCN718: Fatty acid metabolism       (heptadecenoic acid; c17:1)
Organism: Acinetobacter baumannii AYE
1 reaction and 24 genes.

reaction | equation | compartment | EC | gene rule | PMID
HEPEDECACID | ATP C10H12N5O13P3 + 8 CoA + 7 FAD + Heptadecenoic acid + 7 NAD+ -> 7 Acetyl-CoA + AMP C10H12N5O7P + 7 FADH2 + 7 NADH + Propanoyl-CoA + Diphosphate | cytosol | - | (ABAYE_RS13165 or ABAYE_RS18250) and ABAYE_RS06170 and (ABAYE_RS02695 or ABAYE_RS06455 or ABAYE_RS13170) and (ABAYE_RS07455 or ABAYE_RS12385 or ABAYE_RS17245) and (ABAYE_RS02955 or ABAYE_RS05085 or ABAYE_RS10550 or ABAYE_RS11580 or ABAYE_RS11650 or ABAYE_RS11685 or ABAYE_RS11945 or ABAYE_RS11950 or ABAYE_RS13155 or ABAYE_RS14225 or ABAYE_RS15890 or ABAYE_RS17245 or ABAYE_RS18685 or ABAYE_RS18690) and ABAYE_RS15425 and ABAYE_RS17250 | -